Pathway: phospholipid metabolism
Organism: Thermobifida fusca (strain YX)

Class: Lipid metabolism

Member: Phosphate acyltransferase, gene plsX (Tfu_0271), UniProt Q47TA8, EC 2.3.1.274
  a fatty acyl-[ACP] + phosphate = an acyl phosphate + holo-[ACP] [RHEA:42292]
  Location: Cytoplasm
  Evidence for the pathway: by sequence model
